SBH1 (SGD:S000002128)
Organism: Saccharomyces cerevisiae S288C
Type: Gene Ontology causal activity model

Annotated activities:
- SBH1 has guanyl-nucleotide exchange factor activity [PMID 12750387]
- SBH1 acts in SRP-dependent cotranslational protein targeting to membrane, translocation [PMID 19857245]
- SBH1 acts in post-translational protein targeting to membrane, translocation [PMID 7758110]
- SBH1 has transmembrane protein transporter activity; input MF(ALPHA)1 [PMID 9252322]
Other statements:
- SBH1 (contributes to transmembrane protein transporter activity) [PMID 7758110]
- SBH1 (located in endoplasmic reticulum membrane) [PMID 31201345]
- SBH1 (located in endoplasmic reticulum) [PMID 27831485]
- SBH1 (part of Sec61 translocon complex) [PMID 7758110]